MNXR111243: L-glutamate:histamine ligase

Reaction: Products of ATP breakdown (MNXM114234) + N(alpha)-gamma-L-glutamylhistamine (MNXM5829) = ATP (MNXM3) + histamine (MNXM635) + L-glutamate (MNXM741173)
Not balanced or not checked.
Compounds:
- Products of ATP breakdown (MNXM114234; keggC:C07305)
- N(alpha)-gamma-L-glutamylhistamine (MNXM5829; chebi:58631), C10H16N4O3, charge 0, SMILES [NH3+][C@@H](CCC(=O)NCCC1=CNC=N1)C(=O)[O-]
- ATP (MNXM3; chebi:30616), C10H12N5O13P3, charge -4, SMILES NC1=NC=NC2=C1N=CN2[C@@H]1O[C@H](COP(=O)([O-])OP(=O)([O-])OP(=O)([O-])[O-])[C@@H](O)[C@H]1O
- histamine (MNXM635; chebi:58432), C5H10N3, charge 1, SMILES [NH3+]CCC1=CNC=N1
- L-glutamate (MNXM741173; chebi:29985), C5H8NO4, charge -1, SMILES [NH3+][C@@H](CCC(=O)[O-])C(=O)[O-]
EC numbers: 6.3.2.18 (gamma-glutamylhistamine synthase)

The same reaction in each source database:
- KEGG R07643 (L-glutamate:histamine ligase): ATP + L-Glutamate + Histamine <=> Products of ATP breakdown + N(alpha)-gamma-L-Glutamylhistamine
- ModelSEED rxn07458 (L-glutamate:histamine ligase; R07643): ATP + L-Glutamate + Histamine = N(alpha)-gamma-L-Glutamylhistamine + Products of ATP breakdown
